Relations of Homo sapiens OR52E2 in Comparative Toxicogenomics Database, through Pathway Commons

OR52E2 is affected by benzo[a]pyrene [PMID 27901495]; valproic acid [PMID 29154799].